# FruR2 regulon

Organism: Azospirillum sp. B510
Source: RegPrecise 3
Regulator type: Transcription factor
Regulation mode: repressor
Size: 4 genes in 2 operons
Method: comparative genomics reconstruction; positions are relative to the first gene's start codon

Regulated operons:
Operon fruR2
  Sites: AAGTGAAAACGATTACAGTG at -218 (score 5.2); GATTGGAAACGTTTTCAGAT at -106 (score 5.2)
  fruR2 (AZL_c02640): Transcriptional regulator of fructose utilization, LacI family
Operon fruB-fruK-fruA
  Sites: ATCTGAAAACGTTTCCAATC at -175 (score 5.2); CACTGTAATCGTTTTCACTT at -63 (score 5.2)
  fruB (AZL_c02630): PTS system, fructose-specific IIA component (EC 2.7.1.69) / Phosphotransferase system, phosphocarrier protein HPr / Phosphoenolpyruvate-protein phosphotransferase of PTS system (EC 2.7.3.9)
  fruK (AZL_c02620): 1-phosphofructokinase (EC 2.7.1.56)
  fruA (AZL_c02610): PTS system, fructose-specific IIB component (EC 2.7.1.69) / PTS system, fructose-specific IIC component (EC 2.7.1.69)

Biological process: Fructose utilization
Effector: Fructose-1-phosphate
Regulator family: LacI
Regulator locus tag: AZL_c02640
Regulog: FruR2 - Rhodospirillales
